A biochemical reaction

Equation
ATP + L-Arabinose <=> ADP + beta-L-Arabinose 1-phosphate

Compounds
* ATP (C00002, C10H16N5O13P3)
* ADP (C00008, C10H15N5O10P2)
* L-Arabinose (C00259, C5H10O5)
* beta-L-Arabinose 1-phosphate (C03906, C5H11O8P)

Substrate-product pairs
* ATP / ADP (RC00002)
* L-Arabinose / beta-L-Arabinose 1-phosphate (RC00078)

Pathways
* Amino sugar and nucleotide sugar metabolism (map00520)
* Metabolic pathways (map01100)
* Biosynthesis of nucleotide sugars (map01250)

Modules
* UDP-L-Ara biosynthesis, L-Ala => UDP-L-Ala (M00998)

Name of this reaction: ATP:L-arabinose 1-phosphotransferase
KEGG reaction R01754

Enzymes
* L-arabinokinase (EC 2.7.1.46)

Orthologs
* L-arabinokinase (K12446): Arabidopsis AT3G42850, ARA1

Cross-references
* RHEA: 20156
